tetrahydrothiophene
Homo sapiens, Comparative Toxicogenomics Database, MeSH C121030

Interactions in context:
- GSTA1 protein results in increased chemical synthesis of tetrahydrothiophene (PMID 12429583)
